Ortholog: shieldin complex subunit 1
KEGG ortholog K26128
Symbol: SHLD1

## Functional classification
KEGG Orthology (KO) > Brite Hierarchies > Protein families: genetic information processing > DNA repair and recombination proteins
DNA repair and recombination proteins > Eukaryotic type > DSBR (double strand breaks repair) > NHEJ (non-homologous end-joining) > Other NHEJ factors

## Genes in model organisms
Homo sapiens (human): SHLD1
Mus musculus (house mouse): Shld1
Rattus norvegicus (rat): Shld1

## References
Gupta R et al. DNA Repair Network Analysis Reveals Shieldin as a Key Regulator of NHEJ and PARP Inhibitor Sensitivity. Cell 173:972-988.e23 (2018) PMID:29656893
